Organism: Homo sapiens
Category: Signaling

## Proteins
5'-nucleotidase (NT5E, P21589); Ras-related C3 botulinum toxin substrate 1 (RAC1, P63000);   succinate:quinone oxidoreductase, FAD binding protein; Protein kinase C, brain isozyme; Aurora kinase A

## Genes in the diagram
AURKA

## Compounds and other labels in the diagram
 (2Z)-2-aminobut-2-enoate; 1,2-Diacyl-sn-glycerol;  2-(2-methylpyridin-3-yl)ethanol;  2-C-Methyl-D-erythritol-2,4-cyclodiphosphate; 	 3,5,7,9,11,13,15-Heptaoxo-hexadecanoyl-[acp]; 7,9,12-Octaketide intermediate 1; DNA-directed RNA polymerase omega protein; Guanosine triphosphate; Uric acid

Pathway: scos (PW123941)